SPOP (Homo sapiens): relations recorded in Comparative Toxicogenomics Database
Pathway Commons computed the links between genes from records about chemicals. Many just mean that two genes share a chemical or a treatment in the cited papers.

SPOP has its expression controlled by NOG [PMID 27188386].
SPOP has its state changed by AQP7 [PMID 11972053, 32406909]; AQP9 [PMID 11972053, 19341753, 32406909]; AS3MT [PMID 28537708, 32406909]; CTSL [PMID 23968587, 32406909]; GSTO1 [PMID 16930657, 32406909]; PNP [PMID 12928150, 19248796, 32406909]; SLCO1B1 [PMID 16479312, 32406909].
SPOP is affected by 2-methylcholine [PMID 21179406]; Glyphosate [PMID 31295307]; N(alpha)-methyl-L-tryptophan [PMID 31054353]; Resveratrol [PMID 23557933]; acrolein [PMID 32699268]; alpha-pinene [PMID 32699268]; arsenite(3-) [PMID 32406909]; benzo[a]pyrene [PMID 27901495]; bisphenol A [PMID 31601247]; cobalt dichloride [PMID 19376846]; dorsomorphin [PMID 27188386]; doxorubicin [PMID 29803840]; ozone [PMID 32699268]; trichostatin A [PMID 26272509, 27188386]; valproic acid [PMID 29154799]; volatile organic compound [PMID 32699268].
SPOP is in a complex with G3BP1.